RPL30 (ribosomal protein L30)
Signalling relations curated in SPIKE. Organism: Homo sapiens.

Member of: Ribosomal proteins (family); 60S ribosomal complex (complex)
Interacts with: MAP3K1 [PMID 14743216]; NFKB2 [PMID 14743216]; MAP3K14 [PMID 14743216]; RELB (IP) [PMID 14743216]